Drug: Dihydroergocristine mesilate (BAN)
KEGG drug D07833
Also called: Diertine (TN)

Properties:
Formula: C35H41N5O5. CH4SO3
Exact mass: 707.2989
Mol weight: 707.84

Efficacy:
Vasodilator (peripheral)

Targets:
ADRA1
ADRA2

Pathways of the targets:
Neuroactive ligand-receptor interaction (hsa04080)
Vascular smooth muscle contraction (hsa04270)

Class:
Neuropsychiatric agent
DG01964  Ergot alkaloid
DG01963  Vasodilator, ergot alkaloid

Classification:
Anatomical Therapeutic Chemical (ATC) classification > C CARDIOVASCULAR SYSTEM > C04 PERIPHERAL VASODILATORS > C04A PERIPHERAL VASODILATORS > C04AE Ergot alkaloids > C04AE04 Dihydroergocristine
Drug groups > Neuropsychiatric agent > DG01964  Ergot alkaloid > DG01963  Vasodilator, ergot alkaloid > DG00284  Dihydroergocristine
Target-based classification of drugs > G Protein-coupled receptors > Rhodopsin family > Adrenaline > ADRA1
Target-based classification of drugs > G Protein-coupled receptors > Rhodopsin family > Adrenaline > ADRA2

Comment:
Ergot alkaloid derivative
Same as: C13168
ATC code: C04AE04
Chemical structure group: DG00284

Cross-references:
CAS: 24730-10-7
PubChem: 96024530
ChEBI: 31490
LigandBox: D07833
J-GLOBAL: J290.056D
